Participants:
- a guanosine in RNA: GENERIC:14855; reactive part GMP residue (CHEBI:74269)
- glyoxal: CHEBI:34779; formula C2H2O2, charge 0; SMILES O=CC=O
- an N(2)-(1-hydroxy-2-oxoethyl)-guanosine in RNA: GENERIC:14859; reactive part N(2)-(1-hydroxy-2-oxoethyl)-GMP residue (CHEBI:141581)
Reaction SMILES (left to right): *O[C@H]1[C@@H](O)[C@H](N2C=NC3=C2N=C(N)NC3=O)O[C@@H]1COP(*)(=O)[O-].[H]C(=O)C([H])=O>>*O[C@H]1[C@@H](O)[C@H](N2C=NC3=C2N=C(NC(O)C([H])=O)NC3=O)O[C@@H]1COP(*)(=O)[O-]
Status: approved, chemically balanced.

Literature: PMID:23334546, PMID:28596309, PMID:18533367

These participants make up RHEA:57280: a guanosine in RNA + glyoxal = an N(2)-(1-hydroxy-2-oxoethyl)-guanosine in RNA
Comment: The reaction can occur spontaneously.
